MNXR174764: monosaccharide-transporting ATPase

Reaction: H(+) [side 1] + 2-aminogalactopyranose [side 1] + ADP [side 1] + phosphate [side 1] = 2-aminogalactopyranose [side 2] + ATP [side 1] + H2O [side 1]
Mass and charge balanced. Transport between compartments.
Compounds:
- H(+) (MNXM1; mnx:PROTON), H, charge 1, SMILES [H+]
- 2-aminogalactopyranose (MNXM34882; metacycM:CPD0-1299), C6H14NO5, charge 1, SMILES [NH3+][C@@H]1O[C@H](CO)[C@H](O)[C@H](O)[C@H]1O
- ADP (MNXM40333; chebi:456216), C10H12N5O10P2, charge -3, SMILES NC1=NC=NC2=C1N=CN2[C@@H]1O[C@H](COP(=O)([O-])OP(=O)([O-])[O-])[C@@H](O)[C@H]1O
- phosphate (MNXM9; chebi:43474), HO4P, charge -2, SMILES [H]OP(=O)([O-])[O-]
- ATP (MNXM3; chebi:30616), C10H12N5O13P3, charge -4, SMILES NC1=NC=NC2=C1N=CN2[C@@H]1O[C@H](COP(=O)([O-])OP(=O)([O-])OP(=O)([O-])[O-])[C@@H](O)[C@H]1O
- H2O (WATER; mnx:WATER), H2O, charge 0, SMILES [H]O[H]
EC numbers: 3.6.3.17 (Transferred entry: 7.5.2.8)

The same reaction in each source database:
- ModelSEED rxn18442 (monosaccharide-transporting ATPase; 3.6.3.17-RXN.ce.metaexp.CPD0-1299_CPD0-1299; ATP phosphohydrolase (monosaccharide-importing)): H2O [inside] + ATP [inside] + 2-aminogalactopyranose [outside] = ADP [inside] + Phosphate [inside] + H+ [inside] + 2-aminogalactopyranose [inside]
